PCDHGB2
Type: protein
Organism: Homo sapiens
Identifier: Q9Y5G2
Protein name: Protocadherin gamma-B2

Curated causal relations that act on it:
PCDHA10 (Protocadherin alpha-10) up-regulates the activity of PCDHGB2 by binding.
  Evidence (PMID 16697637; Homo sapiens, central nervous system): The clustered protocadherins comprise the largest subfamily of the cadherin superfamily and are predominantly expressed in the nervous system. Pcdh-alpha proteins interact with beta1-integrin to promote cell adhesion. They also form oligomers with Pcdh-gamma proteins at the same membrane sites.

PCDHA2 (Protocadherin alpha-2) up-regulates the activity of PCDHGB2 by binding.
  Evidence (PMID 16697637; Homo sapiens, central nervous system): The clustered protocadherins comprise the largest subfamily of the cadherin superfamily and are predominantly expressed in the nervous system. Pcdh-alpha proteins interact with beta1-integrin to promote cell adhesion. They also form oligomers with Pcdh-gamma proteins at the same membrane sites.